UTP20: innate immunity interactions
Curated in InnateDB. Organism: Homo sapiens.

- EED interacts with UTP20 (physical association). anti bait coimmunoprecipitation, epithelial cell, prostate gland, PMID 24457600; affinity chromatography technology, PMID 24457600